Reaction catalysed:
- GDP-alpha-D-glucose + D-glucose 6-phosphate = alpha,alpha-trehalose 6-phosphate + GDP + H(+)
Rhea reactions: GDP-alpha-D-glucose + D-glucose 6-phosphate = alpha,alpha-trehalose 6-phosphate + GDP + H(+) (RHEA:14605)

This is EC 2.4.1.36, alpha,alpha-trehalose-phosphate synthase (GDP-forming).
Other names: GDP-glucose-glucosephosphate glucosyltransferase; trehalose phosphate synthase (GDP-forming)
Class: Transferases (EC 2.-.-.-) > Glycosyltransferases (EC 2.4.-.-) > Hexosyltransferases (EC 2.4.1.-)
Comments:
- See also EC 2.4.1.15.
